Candidate Homo sapiens genes, from OCR of the figure and alias matching: MAPK8, RELB, NFKB1, MAPK9, RELA, CD180, TLR4, REL, NFKB2, MAPK10, LY96, NR2C2, LY86

Caption: Figure 2. Schematic diagram of TLR4/MD-2 and RP105/MD-1-mediated inflammatory mechanisms in adipose tissue inflammation. Black colored letters and arrows indicate the palmitate and TLR4/MD-2-mediated inflammatory pathway. Red colored letters and arrows indicate the RP105/MD-1-mediated inflammatory pathway. Precise RP105-mediated signaling in adipose tissue inflammation remains unclear, but signaling pathway other than NFκB and JNK may be responsible for RP105-dependnet adipose tissue inflammation.
Paper: The TLR family protein RP105/MD-1 complex. Yoshinori Nagai, et al. Adipocyte. 2013 Apr 1;2(2):61-66. PMC3661108, Fig 2
Pathway figure: The TLR family protein RP105/MD-1 complex.
